CHMP3 (vacuolar protein sorting 24 homolog (S. cerevisiae))
Signalling relations curated in SPIKE. Organism: Homo sapiens.

- Interacts with: USP8 [PMID 19302785]; STAMBP (Y2H) [PMID 17711858]; SMAD5 (IP) [PMID 15231748, 16189514]; SMAD1 (IP) [PMID 15231748, 16189514]; USP54 [PMID 19302785]